Class: transporter

Ligands:
1. bromocresol green (inhibitor, inhibition, non-selective; pKi 5.4; rat; Inhibition of PGF2α uptake in PGT-expressing HeLa cells; PMID 7754369)
2. bromsulphthalein (inhibitor, inhibition, non-selective; pKi 5.2; rat; Inhibition of PGF2α uptake in PGT-expressing HeLa cells; PMID 7754369)
3. [3H]PGE2 (binding, non-selective; human; PMID 9506966)

Target: OATP2A1
Family: SLCO family of organic anion transporting polypeptides
Genes: human SLCO2A1; mouse Slco2a1; rat Slco2a1